# BREAKFIELD_PREDICTED_ATH-MIR3434

Organism: Arabidopsis thaliana
Source: PlantGSEA

Predicted targets of ath-miR3434 according to Breakfield et al., Genome Research 2011.

Genes (12):
CHR4, PLDALPHA3, AT2G14510, AT4G24710, ARP8, AT3G04820, AT1G24560, PHP, AT1G79075, AT3G23870, AT2G19870, MYBC1

Collection: other
